Theobromine + NADPH + H+ + Oxygen <=> 3-Methylxanthine + NADP+ + Formaldehyde + H2O
KEGG reaction R07964

[Equation]
Theobromine + NADPH + H+ + Oxygen <=> 3-Methylxanthine + NADP+ + Formaldehyde + H2O

[Compounds]
* H2O (C00001, H2O)
* NADPH (C00005, C21H30N7O17P3)
* NADP+ (C00006, C21H29N7O17P3)
* Oxygen (C00007, O2)
* Formaldehyde (C00067, CH2O)
* H+ (C00080, H)
* Theobromine (C07480, C7H8N4O2)
* 3-Methylxanthine (C16357, C6H6N4O2)

[Substrate-product pairs]
* NADPH / NADP+ (RC00001)
* Formaldehyde / Theobromine (RC01797)
* Theobromine / 3-Methylxanthine (RC01827)

[Pathways]
* Caffeine metabolism (map00232)
* Microbial metabolism in diverse environments (map01120)

[Enzymes]
* (EC 1.13.12.-)

[Comment]
* theobromine demethylase
